Receptor: CRHR2
Organism: Homo sapiens
Protein name: Corticotropin-releasing hormone receptor 2

Ligands in cell-cell communication lists:
1. CRH (Corticotropin-releasing hormone): listed by Baccin 2019 (via LIANA), CellCall (via LIANA), CellChatDB (via LIANA), CellChatDB v2, CellPhoneDB (via LIANA), CellPhoneDB v5, CellTalkDB, Cellinker (via LIANA), ConnectomeDB2025, EMBRACE (via LIANA), Guide to Pharmacology (via LIANA), HPMR (via LIANA), LIANA consensus, LRdb, NeuronChatDB, NicheNet v1, NicheNet v2, OmniPath ligrecextra, Pavlicev 2017, Qiao 2014, Ramilowski 2015, connectomeDB2020, iTALK; CRH signalling; secreted signaling; KEGG: hsa04080; Signaling by Corticotropin-releasing factor; ligand-receptor; Neuropeptide; secreted ligand; literature supported; stimulation; PMID 11123370, 8536644, 8243338, 15450949, 23504413
2. UCN (Urocortin): listed by Baccin 2019 (via LIANA), CellChatDB (via LIANA), CellChatDB v2, CellPhoneDB (via LIANA), CellPhoneDB v5, CellTalkDB, Cellinker (via LIANA), ConnectomeDB2025, Guide to Pharmacology (via LIANA), LIANA consensus, LRdb, NicheNet v1, NicheNet v2, OmniPath ligrecextra, Pavlicev 2017, Qiao 2014, Ramilowski 2015, connectomeDB2020, iTALK; UCN signalling; secreted signaling; KEGG: hsa04080; Signaling by Urocortin/Urotensin; ligand-receptor; secreted ligand; literature supported; stimulation; PMID 15450949, 10816663, 11123370, 8612563, 9423932, 11416224, 32004470, 36335102
3. UCN2 (Urocortin-2): listed by Baccin 2019 (via LIANA), CellChatDB (via LIANA), CellChatDB v2, CellPhoneDB (via LIANA), CellPhoneDB v5, CellTalkDB, Cellinker (via LIANA), ConnectomeDB2025, EMBRACE (via LIANA), Guide to Pharmacology (via LIANA), LIANA consensus, LRdb, NicheNet v1, NicheNet v2, OmniPath ligrecextra, Qiao 2014, Ramilowski 2015, connectomeDB2020, iTALK; UCN signalling; secreted signaling; KEGG: hsa04080; Signaling by Urocortin/Urotensin; ligand-receptor; secreted ligand; literature supported; stimulation; PMID 11329063, 15450949, 11416224, 11226328
4. UCN3 (Urocortin-3): listed by Baccin 2019 (via LIANA), CellChatDB (via LIANA), CellChatDB v2, CellPhoneDB (via LIANA), CellPhoneDB v5, CellTalkDB, Cellinker (via LIANA), ConnectomeDB2025, Guide to Pharmacology (via LIANA), LIANA consensus, LRdb, NicheNet v1, NicheNet v2, OmniPath ligrecextra, Qiao 2014, Ramilowski 2015, connectomeDB2020, iTALK; UCN signalling; secreted signaling; KEGG: hsa04080; Signaling by Urocortin/Urotensin; ligand-receptor; secreted ligand; literature supported; stimulation; PMID 11329063, 15450949, 11416224
5. ADCYAP1 (Pituitary adenylate cyclase-activating polypeptide): listed by NicheNet v1; predicted
6. ADM (Pro-adrenomedullin): listed by NicheNet v1; predicted
7. ADM2 (Protein ADM2): listed by NicheNet v1; predicted
8. APP (Amyloid-beta precursor protein): listed by NicheNet v1; predicted
9. AVP (Vasopressin-neurophysin 2-copeptin): listed by NicheNet v1; predicted
10. CALCA (Calcitonin gene-related peptide 1): listed by NicheNet v1; predicted
11. CALCB (Calcitonin gene-related peptide 2): listed by NicheNet v1; predicted
12. CGA (Glycoprotein hormones alpha chain): listed by NicheNet v1; predicted
13. Corticosterone: listed by MetaLinksDB; metabolite inhibition; score 925
14. FSHB (Follitropin subunit beta): listed by NicheNet v1; predicted
15. GCG (Pro-glucagon): listed by NicheNet v1; predicted
16. GHRH (Somatoliberin): listed by NicheNet v1; predicted
17. GIP (Gastric inhibitory polypeptide): listed by NicheNet v1; predicted
18. Glycerol: listed by MetaLinksDB; metabolite binding; score 800
19. IAPP (Islet amyloid polypeptide): listed by NicheNet v1; predicted
20. INSL3 (Insulin-like 3): listed by NicheNet v1; predicted
21. LHB (Lutropin subunit beta): listed by NicheNet v1; predicted
22. NPS (Neuropeptide S): listed by NicheNet v1; predicted
23. POMC (Pro-opiomelanocortin): listed by NicheNet v1; predicted
24. PTH (Parathyroid hormone): listed by NicheNet v1; predicted
25. PTH2 (Tuberoinfundibular peptide of 39 residues): listed by NicheNet v1; predicted
26. PTHLH (Parathyroid hormone-related protein): listed by NicheNet v1; predicted
27. RLN1 (Prorelaxin H1): listed by NicheNet v1; predicted
28. RLN2 (Prorelaxin H2): listed by NicheNet v1; predicted
29. RLN3 (Relaxin-3): listed by NicheNet v1; predicted
30. SCT (Secretin): listed by NicheNet v1; predicted
31. SLC50A1 (Sugar transporter SWEET1): listed by ConnectomeDB2025; PMID 11329063
32. TSHB (Thyrotropin subunit beta): listed by NicheNet v1; predicted
33. VIP (VIP peptides): listed by NicheNet v1; predicted
34. beta-Sitostenone: listed by MetaLinksDB; metabolite binding; score 800